Deoxycholic acid
Organism: Mus musculus

Receptors in cell-cell communication lists:
- Gpbar1 (G protein-coupled bile acid receptor 1): listed by MEBOCOST; metabolite receptor